1,4-dioxane
Penaeus vannamei, Comparative Toxicogenomics Database, MeSH C025223

1,4-dioxane results in decreased activity of protein:
- HEXB (PMID 15627392)
